The SNARE conformational cycle during vesicle docking and fusion

Organism: Plasmodium falciparum 3D7
Source: Malaria Parasite Metabolic Pathways (MPMP)

Category: Physiology > Intracellular traffic

Roles in the map and the genes that fill them:
- alpha-SNAP: PF3D7_0509000 (alpha-soluble nsf attachment protein, putative)
- NSF (EC 3.6.4.6): PF3D7_0303000 (N-ethylmaleimide-sensitive fusion protein)
- Qa-SNARE: PF3D7_1332000 (syntaxin, Qa-SNARE family)
- Qb-SNARE: PF3D7_1452500 (syntaxin-6, putative)
- Qc-SNARE: PF3D7_0314100 (vesicle transport v-SNARE protein, putative)
- R-SNARE: PF3D7_1324700 (SNARE protein, putative)
